MNXR136704: R04803

Reaction: gamma-carotene (MNXM1048) + A (MNXM35) + 2 H2O (WATER) = AH2 (MNXM1102421) + beta-zeacarotene (MNXM734701) + O2 (MNXM735438)
Not balanced or not checked.

The same reaction in each source database:
- ModelSEED rxn11626 (R04803): O2 + beta-Zeacarotene + AH2 = 2 H2O + gamma-Carotene + A
